Pathway figure: Linking Genotype and Phenotype of Saccharomyces cerevisiae Strains Reveals Metabolic Engineering Targets and Leads to Triterpene Hyper-Producers
Paper: Linking Genotype and Phenotype of Saccharomyces cerevisiae Strains Reveals Metabolic Engineering Targets and Leads to Triterpene Hyper-Producers. Karina M. Madsen, et al. PLoS One. 2011;6(3):e14763. PMC3060802, F1
Text mining of the figure suggests these Homo sapiens genes: ID2, RGL2, RGL3, RGL1

Caption: The mevalonate pathway is localized to the cytoplasm of eukaryotic cells and supports the biosynthesis of numerous terpenoids using different precursor molecules, while ergosterol is the dominant terpenoid. Whole genome Illumina-Solexa sequencing of CEN.PK113-7D and S288C was completed prior to our study, and SNPs strictly related to metabolic genes were identified . There were clear correlations between physiology and pathway enrichment of non-silent SNPs observed in genes involved in the ergosterol biosynthesis (red font indicates non-silent SNPs, while blue font indicates silent ones), suggesting that genome-sequencing may assist in reducing the genetic target space for metabolic engineering applications. Various combinations of over-expressions (single, double, triple) of genes coding for phosphomevalonate kinase (Erg8), squalene synthase (Erg9), and acetyl-coenzyme A carboxylase (HFA1) may yield yeast strains capable of accumulating excess levels of β-amyrin, a triterpene molecule originating from oxidosqualene.
